MNXR140364: reaction in the MetaNetX namespace

Reaction: S-adenosyl-L-homocysteine + H(+) + 3,4'-O-dimethylkaempferol = S-adenosyl-L-methionine + kaempferide
Mass and charge balanced.
Compounds:
- S-adenosyl-L-homocysteine (MNXM1102167; chebi:57856), C14H20N6O5S, charge 0, SMILES NC1=NC=NC2=C1N=CN2[C@@H]1O[C@H](CSCC[C@H]([NH3+])C(=O)[O-])[C@@H](O)[C@H]1O
- H(+) (MNXM1; mnx:PROTON), H, charge 1, SMILES [H+]
- 3,4'-O-dimethylkaempferol (MNXM511817; chebi:194074), C17H13O6, charge -1, SMILES COC1=CC=C(C2=C(OC)C(=O)C3=C(C=C([O-])C=C3O)O2)C=C1
- S-adenosyl-L-methionine (MNXM1363767; chebi:59789), C15H23N6O5S, charge 1, SMILES C[S+](CC[C@H]([NH3+])C(=O)[O-])C[C@H]1O[C@@H](N2C=NC3=C2N=CN=C3N)[C@H](O)[C@@H]1O
- kaempferide (MNXM4628; chebi:58925), C16H11O6, charge -1, SMILES COC1=CC=C(C2=C([O-])C(=O)C3=C(C=C(O)C=C3O)O2)C=C1
EC numbers: 2.1.1

The same reaction in each source database:
- MetaCyc RXN-13937: S-adenosyl-L-methionine + kaempferide => 3,4'-dimethylkaempferol + S-adenosyl-L-homocysteine
- Rhea 74755: kaempferide + S-adenosyl-L-methionine = 3,4'-O-dimethylkaempferol + S-adenosyl-L-homocysteine + H(+)
- ModelSEED rxn43635: S-Adenosyl-L-methionine + Kaempferide = S-Adenosyl-homocysteine + H+ + 3,4'-dimethylkaempferol
